BARHL1: pathway-derived functional interactions
Reactome functional interaction network. Organism: Homo sapiens.

BARHL1 is acted on by [expression control] CTBP2, REST, TCF12.